OSMR (oncostatin M receptor)
Homo sapiens, PhosphoSitePlus regulatory sites

Protein type: Membrane protein, integral; Receptor, cytokine
UniProt: Q99650

Modified sites with a known effect (5):
- Y837 phosphorylation: TELTKPNyLYLLPTE | function: phosphorylation | note: important for  STAT5B activation | PMID 18430728
- Y839 phosphorylation: LTKPNYLyLLPTEKN | function: phosphorylation | note: important for  STAT5B activation | PMID 18430728
- Y861 phosphorylation: ICFENLTyNQAASDS | function: molecular association, regulation; phosphorylation | process: transcription, altered; cell growth, altered | protein binding: SHC1 (induced) | note: required for ERK1/2, p38 and JNK activation; ERK activation | PMID 11016927; 15935618
- Y917 phosphorylation: AGETSLNyVSQLASP | function: phosphorylation | note: important for STAT3 activation | PMID 18430728
- Y945 phosphorylation: EAPHCSEyKMQMAVS | function: phosphorylation | note: important for STAT3 activation | PMID 18430728
